Type: synthetic organic, approved drug

Targets:
- Cav1.1 (channel blocker, antagonist, non-selective; pIC50 5.0; rabbit; PMID 2418195)
- Cav1.2 [Cacna1c] (channel blocker, antagonist, non-selective; pIC50 5.3-6.5; rat; PMID 8913371)
- Cav1.2 [Cacna1c] (gating inhibitor, antagonist; pIC50 5.3-6.5; rat; PMID 8913371)
- Cav1.3 [Cacna1d] (channel blocker, antagonist, non-selective; pIC50 3.7; mouse; PMID 17651721)
- Cav1.4 [Cacna1f] (channel blocker; mouse; PMID 14744918)
- CYP3A4 [CYP3A4] (inhibitor, inhibition; pKi 6.2; human; PMID 11422004)
- Kir3.2 [Kcnj6] (gating inhibitor, antagonist; pIC50 3.9; mouse; PMID 8630252)
- Kv1.7 [KCNA7] (channel blocker; pKd 4.8; human; PMID 11896454)
- Kv1.8 [KCNA10] (channel blocker; pIC50 4.3; human; PMID 10836990)
- Kv3.2 [Kcnc2] (channel blocker; pEC50 4.9; rat; PMID 10670415)
- NALCN [NALCN] (channel blocker, non-selective; pIC50 3.4; human)
- Plasma membrane monoamine transporter [SLC29A4] (inhibitor, inhibition, non-selective; pKi 4.7; human; PMID 16099839, 27506881)
- TPC1 [TPCN1] (channel blocker, inhibition; pIC50 4.6; human; PMID 24776928)
- TPC2 [TPCN2] (channel blocker, inhibition; pIC50 5.0; human; PMID 23063126)

Ligand: verapamil